Relations of Homo sapiens WNT9A in Comparative Toxicogenomics Database, through Pathway Commons
This database curates links between chemicals and genes. Its gene-to-gene pairs are inferred by rule, often only because both genes are linked to the same chemical, so the cited papers may not show a direct effect.

WNT9A has its expression controlled by DDIT4-AS1 [PMID 33656867]; TGFB1 [PMID 30165855].
WNT9A is affected by 17beta-estradiol [PMID 30165855]; Copper [PMID 30911355]; Licochalcone B [PMID 33647349]; N(alpha)-methyl-L-tryptophan [PMID 31054353]; Nor-9-carboxy-delta9-THC [PMID 30521419]; aristolochic acid A [PMID 33212167]; avobenzone [PMID 31016361]; benzo[a]pyrene [PMID 27901495, 30157460]; benzo[e]pyrene [PMID 30157460]; bisphenol A [PMID 33670352, 34947998]; calcitriol [PMID 21592394]; chelator [PMID 30911355]; cisplatin [PMID 27392435]; deguelin [PMID 19861542]; fluoride salt [PMID 33982124]; methapyrilene [PMID 30157460]; sodium fluoride [PMID 33982124]; testosterone [PMID 21592394]; triclosan [PMID 30510588]; valproic acid [PMID 29154799].